EEF1G: innate immunity interactions
Curated in InnateDB. Organism: Homo sapiens.

ADRB2 interacts with EEF1G (physical association). coimmunoprecipitation, epithelial cell, embryonic kidney cell line, PMID 23798571; affinity chromatography technology, PMID 23798571
EED interacts with EEF1G (physical association). anti bait coimmunoprecipitation, epithelial cell, prostate gland, PMID 24457600; affinity chromatography technology, PMID 24457600
ISG15 interacts with EEF1G (physical association). affinity chromatography technology, PMID 16009940; unspecified method, epithelial cell, cervical cancer cell line, PMID 16009940